Cadmium
Magallana gigas, Comparative Toxicogenomics Database, MeSH D002104

Cadmium results in increased expression of mRNA:
- COX1 (PMID 16799862)

Interactions in context:
- Zinc inhibits the reaction [Cadmium results in increased expression of COX1 mRNA] (PMID 16799862)
